ModelSEED biochemistry: EC 5.3.1

117 reactions.

rxn01394 | L-lyxose aldose-ketose-isomerase | L-Lyxulose <=> L-Lyxose | EC 5.3.1.-; dG'0 -1.0 +/- 0.3 kcal/mol (openTECR); KEGG R01906; BiGG LLXI, LYXI; also called Lyxose isomerase
rxn04442 | R06589 | Kanosamine 6-phosphate <=> Aminofructose 6-phosphate | EC 5.3.1.-; dG'0 0.2 +/- 0.1 kcal/mol (eQuilibrator); KEGG R06589; MetaCyc RXN-9582
rxn08113 | D-allose-6-phosphate aldose-ketose-isomerase | D-Allose 6-phosphate <=> Allulose 6-phosphate | EC 5.3.1.-; dG'0 -0.5 +/- 0.1 kcal/mol (eQuilibrator); KEGG R09030; MetaCyc RXN0-303; BiGG ALLPI; also called Allose 6-phosphate isomerase
rxn11877 | R08365 | H2O + D-Galactosamine 6-phosphate <=> NH3 + D-Tagatose 6-phosphate | EC 5.3.1.-; dG'0 1.2 +/- 0.0 kcal/mol (openTECR); KEGG R08365; MetaCyc RXN-13548
rxn12146 | 5-Deoxy-glucuranate isomerase | 5-Deoxy glucuronic acid <=> DKH | EC 5.3.1.-; KEGG R08503; BiGG R08503
rxn14295 | TDP-4-keto-6-deoxyhexose 3,4-isomerase | dTDP-4-oxo-2,6-dideoxy-L-mannose <=> dTDP 1-ester with 2,6-dideoxy-L-erythro-hexopyranos-3-ulose | EC 5.3.1.-; dG'0 -0.0 +/- 0.0 kcal/mol (eQuilibrator); KEGG R08593
rxn22094 | 5-fluoro-5-deoxy-D-ribose-1-phosphate isomerase | 5-fluoro-5-deoxy-D-ribose-1-phosphate <=> (3R,4S)-5-fluoro-5-deoxy-d-ribulose-1-phosphate | EC 5.3.1.-; dG'0 -1.6 +/- 0.3 kcal/mol (eQuilibrator); MetaCyc RXN-11744
rxn22298 | NDP-2,6-dideoxy-4-hexulose 5-epimerase | NDP-26-dideoxy-D-threo-4-hexulose <=> NDP-26-dideoxy-L-erythro-4-hexulose | EC 5.3.1.-; MetaCyc RXN-11993
rxn00747 | D-glyceraldehyde-3-phosphate aldose-ketose-isomerase | Glyceraldehyde3-phosphate <=> Glycerone-phosphate | EC 5.3.1.1; dG'0 -1.9 +/- 0.1 kcal/mol (openTECR); KEGG R01015; MetaCyc TRIOSEPISOMERIZATION-RXN; BiGG TPI; Rhea 18585, 18586, 18587, 18588; also called D-Glyceraldehyde-3-phosphate ketol-isomerase; D-glyceraldehyde-3-phosphate ketol-isomerase; Triosephosphate isomerase; phosphotriose isomerase
rxn27386 | triose-phosphate isomerase | Glyceraldehyde3-phosphate <=> Glycerone-phosphate | EC 5.3.1.1; dG'0 -1.9 +/- 0.1 kcal/mol (openTECR); KEGG R01015; MetaCyc TRIOSEPISOMERIZATION-RXN; BiGG TPI; Rhea 18585, 18586, 18587, 18588; also called D-Glyceraldehyde-3-phosphate ketol-isomerase; D-glyceraldehyde-3-phosphate aldose-ketose-isomerase; D-glyceraldehyde-3-phosphate ketol-isomerase; Triosephosphate isomerase; obsolete duplicate of rxn00747, rxn33035
rxn33035 | Triosephosphate isomerase | Glyceraldehyde3-phosphate <=> Glycerone-phosphate | EC 5.3.1.1; dG'0 -1.9 +/- 0.1 kcal/mol (openTECR); KEGG R01015; MetaCyc TRIOSEPISOMERIZATION-RXN; BiGG TPI; Rhea 18585, 18586, 18587, 18588; also called D-Glyceraldehyde-3-phosphate ketol-isomerase; D-glyceraldehyde-3-phosphate aldose-ketose-isomerase; D-glyceraldehyde-3-phosphate ketol-isomerase; phosphotriose isomerase; obsolete duplicate of rxn00747, rxn27386
rxn01152 | D-arabinose aldose-ketose-isomerase | D-Arabinose <=> D-Ribulose | EC 5.3.1.3; dG'0 1.2 +/- 0.3 kcal/mol (openTECR); KEGG R01577; MetaCyc DARABISOM-RXN; BiGG ARABI; Rhea 13849, 13850, 13851, 13852; also called D-Arabinose ketol-isomerase
rxn15227 | D-arabinose aldose-ketose-isomerase | D-Arabinose <=> alpha-D-Ribulose | EC 5.3.1.3; dG'0 1.0 +/- 0.3 kcal/mol (openTECR); KEGG R01577
rxn19444 | D-arabinose ketol-isomerase | D-ARABINOSE <=> D-Ribulose | EC 5.3.1.3; dG'0 2.5 +/- 0.5 kcal/mol (eQuilibrator); MetaCyc DARABISOM-RXN; also called D-arabinose aldose-ketose-isomerase; D-arabinose isomerase; D-arabinose(L-fucose) isomerase; L-fucose isomerase
rxn44278 | unnamed reaction | D-Altrose <=> D-Psicose | EC 5.3.1.3; dG'0 -0.8 +/- 0.0 kcal/mol (openTECR); MetaCyc RXN-14969
rxn01292 | L-Arabinose aldose-ketose-isomerase | L-Arabinose <=> L-Ribulose | EC 5.3.1.4; dG'0 1.1 +/- 0.1 kcal/mol (openTECR); KEGG R01761; MetaCyc ARABISOM-RXN; BiGG ARAI; also called L-Arabinose ketol-isomerase; L-arabinose isomerase
rxn15244 | L-Arabinose aldose-ketose-isomerase | beta-L-Arabinose <=> L-Ribulose | EC 5.3.1.4; dG'0 0.5 +/- 0.1 kcal/mol (openTECR); KEGG R01761
rxn15245 | L-Arabinose aldose-ketose-isomerase | alpha-L-Arabinose <=> L-Ribulose | EC 5.3.1.4; dG'0 0.5 +/- 0.1 kcal/mol (openTECR); KEGG R01761; MetaCyc ARABISOM-RXN; also called L-arabinose isomerase; L-arabinose ketol-isomerase
rxn19175 | L-arabinose isomerase | L-ARABINOSE <=> L-Ribulose | EC 5.3.1.4; dG'0 -1.1 +/- 0.3 kcal/mol (eQuilibrator); MetaCyc ARABISOM-RXN; also called L-arabinose aldose-ketose-isomerase; L-arabinose ketol-isomerase
rxn00223 | D-glucose aldose-ketose-isomerase | D-Glucose <=> D-Fructose | EC 5.3.1.5; dG'0 -0.1 +/- 0.1 kcal/mol (openTECR); KEGG R00307; MetaCyc GLUCISOM-RXN; BiGG XYLI2, XYLI2i; also called alpha-D-Glucose ketol-isomerase; xylose isomerase
rxn01044 | D-xylose aldose-ketose-isomerase | Xylose <=> D-Lyxulose | EC 5.3.1.5; dG'0 0.9 +/- 0.2 kcal/mol (openTECR); KEGG R01432; MetaCyc XYLISOM-RXN; BiGG XYLI1; also called D-Xylose ketol-isomerase; Xylose isomerase; xylose isomerase
rxn15035 | D-glucose aldose-ketose-isomerase | beta-D-Glucose <=> D-Fructose | EC 5.3.1.5; dG'0 -0.1 +/- 0.2 kcal/mol (openTECR); KEGG R00307; MetaCyc GLUCISOM-RXN; also called Xylose isomerase; glucose isomerase
rxn15087 | alpha-D-Glucose aldose-ketose-isomerase | alpha-D-Glucose <=> D-Fructose | EC 5.3.1.5; dG'0 -0.1 +/- 0.2 kcal/mol (openTECR); KEGG R00878
rxn15191 | D-xylose aldose-ketose-isomerase | alpha-D-Xylose <=> D-Lyxulose | EC 5.3.1.5; dG'0 1.0 +/- 0.3 kcal/mol (openTECR); KEGG R01432; MetaCyc XYLISOM-RXN; also called D-xylose isomerase; D-xylose ketoisomerase; D-xylose ketol-isomerase; xylose isomerase
rxn15192 | D-xylose aldose-ketose-isomerase | beta-D-Xylose <=> D-Lyxulose | EC 5.3.1.5; dG'0 1.0 +/- 0.3 kcal/mol (openTECR); KEGG R01432; MetaCyc XYLISOM-RXN; also called D-xylose isomerase; D-xylose ketoisomerase; D-xylose ketol-isomerase; xylose isomerase
rxn19794 | glucose isomerase | beta-D-Glucose <=> D-Fructose | EC 5.3.1.5; dG'0 -0.1 +/- 0.2 kcal/mol (openTECR); KEGG R00307; MetaCyc GLUCISOM-RXN; also called D-glucose aldose-ketose-isomerase; Xylose isomerase; obsolete duplicate of rxn15035, rxn33614, rxn33616, rxn33630, rxn38118
rxn27445 | D-xylose isomerase | D-Xylose <=> D-Lyxulose | EC 5.3.1.5; MetaCyc XYLISOM-RXN; also called D-xylose aldose-ketose-isomerase; D-xylose ketoisomerase; D-xylose ketol-isomerase; xylose isomerase
rxn31896 | Xylose isomerase | Xylose <=> D-Lyxulose | EC 5.3.1.5; dG'0 0.9 +/- 0.2 kcal/mol (openTECR); KEGG R01432; MetaCyc XYLISOM-RXN; BiGG XYLI1; also called D-Xylose ketol-isomerase; D-xylose aldose-ketose-isomerase; obsolete duplicate of rxn01044, rxn31899
rxn31899 | Xylose isomerase | Xylose <=> D-Lyxulose | EC 5.3.1.5; dG'0 0.9 +/- 0.2 kcal/mol (openTECR); KEGG R01432; MetaCyc XYLISOM-RXN; BiGG XYLI1; also called D-Xylose ketol-isomerase; D-xylose aldose-ketose-isomerase; obsolete duplicate of rxn01044, rxn31896
rxn32384 | alpha-D-Glucose aldose-ketose-isomerase | alpha-D-Glucose <=> D-Fructose | EC 5.3.1.5; dG'0 -0.1 +/- 0.2 kcal/mol (openTECR); KEGG R00878; obsolete duplicate of rxn15087, rxn32387
rxn32387 | alpha-D-Glucose aldose-ketose-isomerase | alpha-D-Glucose <=> D-Fructose | EC 5.3.1.5; dG'0 -0.1 +/- 0.2 kcal/mol (openTECR); KEGG R00878; obsolete duplicate of rxn15087, rxn32384
rxn33614 | Xylose isomerase | beta-D-Glucose <=> D-Fructose | EC 5.3.1.5; dG'0 -0.1 +/- 0.2 kcal/mol (openTECR); KEGG R00307; MetaCyc GLUCISOM-RXN; also called D-glucose aldose-ketose-isomerase; glucose isomerase; obsolete duplicate of rxn15035, rxn19794, rxn33616, rxn33630, rxn38118
rxn33616 | Xylose isomerase | beta-D-Glucose <=> D-Fructose | EC 5.3.1.5; dG'0 -0.1 +/- 0.2 kcal/mol (openTECR); KEGG R00307; MetaCyc GLUCISOM-RXN; also called D-glucose aldose-ketose-isomerase; glucose isomerase; obsolete duplicate of rxn15035, rxn19794, rxn33614, rxn33630, rxn38118
rxn33630 | Xylose isomerase | beta-D-Glucose <=> D-Fructose | EC 5.3.1.5; dG'0 -0.1 +/- 0.2 kcal/mol (openTECR); KEGG R00307; MetaCyc GLUCISOM-RXN; also called D-glucose aldose-ketose-isomerase; glucose isomerase; obsolete duplicate of rxn15035, rxn19794, rxn33614, rxn33616, rxn38118
rxn36732 | glucose isomerase | beta-D-Glucose <=> beta-D-Fructose | EC 5.3.1.5; dG'0 -0.1 +/- 0.2 kcal/mol (openTECR); MetaCyc GLUCISOM-RXN
rxn38118 | glucose isomerase | beta-D-Glucose <=> D-Fructose | EC 5.3.1.5; dG'0 -0.1 +/- 0.2 kcal/mol (openTECR); KEGG R00307; MetaCyc GLUCISOM-RXN; also called D-glucose aldose-ketose-isomerase; Xylose isomerase; obsolete duplicate of rxn15035, rxn19794, rxn33614, rxn33616, rxn33630
rxn38119 | glucose isomerase | beta-D-Glucose <=> beta-D-Fructose | EC 5.3.1.5; dG'0 -0.1 +/- 0.2 kcal/mol (openTECR); MetaCyc GLUCISOM-RXN; obsolete duplicate of rxn36732
rxn38835 | XYLISOM-RXN.g | alpha-D-Xylose <=> D-Lyxulose | EC 5.3.1.5; dG'0 1.0 +/- 0.3 kcal/mol (openTECR); KEGG R01432; MetaCyc XYLISOM-RXN; also called D-xylose aldose-ketose-isomerase; D-xylose isomerase; D-xylose ketoisomerase; D-xylose ketol-isomerase; obsolete duplicate of rxn15191
rxn00777 | D-ribose-5-phosphate aldose-ketose-isomerase | ribose-5-phosphate <=> D-Ribulose5-phosphate | EC 5.3.1.6; dG'0 0.7 +/- 0.3 kcal/mol (openTECR); KEGG R01056; MetaCyc RIB5PISOM-RXN; Rhea 14657, 14658, 14659, 14660; also called 5-phosphoribose isomerase; D-Ribose-5-phosphate ketol-isomerase; D-ribose 5-phosphate isomerase; D-ribose-5-phosphate ketol-isomerase
rxn15114 | D-ribose-5-phosphate aldose-ketose-isomerase | alpha-D-Ribose 5-phosphate <=> D-Ribulose5-phosphate | EC 5.3.1.6; dG'0 0.7 +/- 0.3 kcal/mol (openTECR); KEGG R01056; BiGG RKI1, RPI; also called ribose-5-phosphate isomerase
rxn28141 | Ribose 5-phosphate epimerase | ribose-5-phosphate <=> D-Ribulose5-phosphate | EC 5.3.1.6; dG'0 0.7 +/- 0.3 kcal/mol (openTECR); KEGG R01056; MetaCyc RIB5PISOM-RXN; Rhea 14657, 14658, 14659, 14660; also called 5-phosphoribose isomerase; D-Ribose-5-phosphate ketol-isomerase; D-ribose 5-phosphate isomerase; D-ribose-5-phosphate aldose-ketose-isomerase; obsolete duplicate of rxn00777, rxn38284
rxn33860 | Ribose 5 Phosphate Epimerase | L-ribulose-5-phosphate <=> ribose-5-phosphate | EC 5.3.1.6; dG'0 -0.7 +/- 0.3 kcal/mol (openTECR)
rxn33861 | Ribose 5 Phosphate Epimerase | L-ribulose-5-phosphate <=> Cytosolic Ribose 5 Phosphate | EC 5.3.1.6; not balanced as written (CPDFORMERROR)
rxn34267 | ribose-5-phosphate isomerase | alpha-D-Ribose 5-phosphate <=> D-Ribulose5-phosphate | EC 5.3.1.6; dG'0 0.7 +/- 0.3 kcal/mol (openTECR); KEGG R01056; BiGG RKI1, RPI; also called D-ribose-5-phosphate aldose-ketose-isomerase; obsolete duplicate of rxn15114
rxn38284 | RIB5PISOM-RXN.n | ribose-5-phosphate <=> D-Ribulose5-phosphate | EC 5.3.1.6; dG'0 0.7 +/- 0.3 kcal/mol (openTECR); KEGG R01056; MetaCyc RIB5PISOM-RXN; Rhea 14657, 14658, 14659, 14660; also called 5-phosphoribose isomerase; D-Ribose-5-phosphate ketol-isomerase; D-ribose 5-phosphate isomerase; D-ribose-5-phosphate aldose-ketose-isomerase; obsolete duplicate of rxn00777, rxn28141
rxn00636 | D-mannose aldose-ketose-isomerase | D-Mannose <=> D-Fructose | EC 5.3.1.7; dG'0 -0.6 +/- 0.1 kcal/mol (openTECR); KEGG R00877; MetaCyc MANNOSE-ISOMERASE-RXN; Rhea 22604, 22605, 22606, 22607; also called D-Mannose ketol-isomerase
rxn15085 | D-mannose aldose-ketose-isomerase | alpha-D-Mannose <=> D-Fructose | EC 5.3.1.7; dG'0 -0.1 +/- 0.2 kcal/mol (openTECR); KEGG R00877
rxn15086 | D-mannose aldose-ketose-isomerase | beta-D-Mannose <=> D-Fructose | EC 5.3.1.7; dG'0 -0.1 +/- 0.2 kcal/mol (openTECR); KEGG R00877
rxn20180 | D-mannose isomerase | MANNOSE <=> D-Fructose | EC 5.3.1.7; dG'0 -2.2 +/- 0.4 kcal/mol (eQuilibrator); MetaCyc MANNOSE-ISOMERASE-RXN; also called D-mannose aldose-ketose-isomerase; D-mannose ketol-isomerase; mannose isomerase
rxn00559 | D-mannose-6-phosphate aldose-ketose-isomerase | D-mannose-6-phosphate <=> D-fructose-6-phosphate | EC 5.3.1.8; dG'0 -0.1 +/- 0.2 kcal/mol (openTECR); KEGG R00772; BiGG MAN6PI, PMI40; Rhea 12356, 12357, 12358, 12359; also called D-Mannose-6-phosphate ketol-isomerase; Mannose-6-phosphate isomerase; mannose-6-phosphate isomerase; mannose-6-phosphateisomerase
rxn15270 | D-mannose-6-phosphate aldose-ketose-isomerase | D-mannose-6-phosphate <=> beta-D-Fructose 6-phosphate | EC 5.3.1.8; dG'0 0.7 +/- 0.3 kcal/mol (openTECR); KEGG R01819; MetaCyc MANNPISOM-RXN; also called D-mannose-6-phosphate ketol-isomerase; mannose phosphate isomerase; mannose-6-phosphate isomerase; phosphohexoisomerase
rxn32674 | D-mannose-6-phosphate aldose-ketose-isomerase | D-mannose-6-phosphate <=> beta-D-Fructose 6-phosphate | EC 5.3.1.8; dG'0 0.7 +/- 0.3 kcal/mol (openTECR); KEGG R01819; MetaCyc MANNPISOM-RXN; also called D-mannose-6-phosphate ketol-isomerase; mannose phosphate isomerase; mannose-6-phosphate isomerase; phosphohexoisomerase; obsolete duplicate of rxn15270, rxn32684
rxn32684 | D-mannose-6-phosphate aldose-ketose-isomerase | D-mannose-6-phosphate <=> beta-D-Fructose 6-phosphate | EC 5.3.1.8; dG'0 0.7 +/- 0.3 kcal/mol (openTECR); KEGG R01819; MetaCyc MANNPISOM-RXN; also called D-mannose-6-phosphate ketol-isomerase; mannose phosphate isomerase; mannose-6-phosphate isomerase; phosphohexoisomerase; obsolete duplicate of rxn15270, rxn32674
rxn33558 | Mannose-6-phosphate isomerase | D-mannose-6-phosphate <=> D-fructose-6-phosphate | EC 5.3.1.8; dG'0 -0.1 +/- 0.2 kcal/mol (openTECR); KEGG R00772; BiGG MAN6PI, PMI40; Rhea 12356, 12357, 12358, 12359; also called D-Mannose-6-phosphate ketol-isomerase; D-mannose-6-phosphate aldose-ketose-isomerase; mannose-6-phosphateisomerase; obsolete duplicate of rxn00559, rxn33575
rxn33575 | Mannose-6-phosphate isomerase | D-mannose-6-phosphate <=> D-fructose-6-phosphate | EC 5.3.1.8; dG'0 -0.1 +/- 0.2 kcal/mol (openTECR); KEGG R00772; BiGG MAN6PI, PMI40; Rhea 12356, 12357, 12358, 12359; also called D-Mannose-6-phosphate ketol-isomerase; D-mannose-6-phosphate aldose-ketose-isomerase; mannose-6-phosphateisomerase; obsolete duplicate of rxn00559, rxn33558
rxn00558 | D-glucose-6-phosphate aldose-ketose-isomerase | D-glucose-6-phosphate <=> D-fructose-6-phosphate | EC 5.3.1.9; dG'0 0.7 +/- 0.2 kcal/mol (openTECR); KEGG R00771; BiGG PGI, PGI1_1; also called D-Glucose-6-phosphate ketol-isomerase; glucose-6-phosphate isomerase; glucose-6-phosphateisomerase
rxn02380 | beta-D-Glucose 6-phosphate ketol-isomerase | beta-D-Glucose 6-phosphate <=> D-fructose-6-phosphate | EC 5.3.1.9; dG'0 0.7 +/- 0.3 kcal/mol (openTECR); KEGG R03321; MetaCyc PGLUCISOM-RXN; BiGG G6PI2, G6PI3, PGI1_3; also called D-glucose-6-phosphate aldose-ketose-isomerase; D-glucose-6-phosphate ketol-isomerase; Glucose-6-phosphate isomerase; glucose phosphate isomerase
rxn15364 | alpha-D-Glucose 6-phosphate ketol-isomerase | alpha-D-Glucose 6-phosphate <=> beta-D-Fructose 6-phosphate | EC 5.3.1.9; dG'0 0.7 +/- 0.3 kcal/mol (openTECR); KEGG R02740; MetaCyc PGLUCISOM-RXN, RXN-6182; Rhea 11816, 11817, 11818, 11819
rxn20522 | glucose-6-phosphate isomerase | beta-D-Glucose 6-phosphate <=> beta-D-Fructose 6-phosphate | EC 5.3.1.9; dG'0 0.7 +/- 0.3 kcal/mol (openTECR); KEGG R03321; MetaCyc PGLUCISOM-RXN; also called D-glucose-6-phosphate aldose-ketose-isomerase; D-glucose-6-phosphate ketol-isomerase; glucose phosphate isomerase; hexose phosphate isomerase
rxn24133 | RXN-6182.d | alpha-D-Glucose 6-phosphate <=> beta-D-Fructose 6-phosphate | EC 5.3.1.9; dG'0 0.7 +/- 0.3 kcal/mol (openTECR); KEGG R02740; MetaCyc PGLUCISOM-RXN, RXN-6182; Rhea 11816, 11817, 11818, 11819; also called alpha-D-Glucose 6-phosphate ketol-isomerase; obsolete duplicate of rxn15364, rxn38399
rxn30182 | Glucose-6-phosphate isomerase | beta-D-Glucose 6-phosphate <=> D-fructose-6-phosphate | EC 5.3.1.9; dG'0 0.7 +/- 0.3 kcal/mol (openTECR); KEGG R03321; MetaCyc PGLUCISOM-RXN; BiGG G6PI2, G6PI3, PGI1_3; also called D-glucose-6-phosphate aldose-ketose-isomerase; D-glucose-6-phosphate ketol-isomerase; beta-D-Glucose 6-phosphate ketol-isomerase; glucose phosphate isomerase; obsolete duplicate of rxn02380, rxn33486
rxn33486 | Glucose-6-phosphate isomerase | beta-D-Glucose 6-phosphate <=> D-fructose-6-phosphate | EC 5.3.1.9; dG'0 0.7 +/- 0.3 kcal/mol (openTECR); KEGG R03321; MetaCyc PGLUCISOM-RXN; BiGG G6PI2, G6PI3, PGI1_3; also called D-glucose-6-phosphate aldose-ketose-isomerase; D-glucose-6-phosphate ketol-isomerase; beta-D-Glucose 6-phosphate ketol-isomerase; glucose phosphate isomerase; obsolete duplicate of rxn02380, rxn30182
rxn33602 | alpha-D-Glucose 6-phosphate ketol-isomerase | alpha-D-Glucose 6-phosphate <=> D-fructose-6-phosphate | EC 5.3.1.9; dG'0 0.7 +/- 0.3 kcal/mol (openTECR)
rxn33838 | Glucose 6 Phosphate Isomerase | D-glucose-6-phosphate <=> beta-D-Fructose 6-phosphate | EC 5.3.1.9; dG'0 0.7 +/- 0.3 kcal/mol (openTECR); MetaCyc PGLUCISOM-RXN
rxn34259 | glucose-6-phosphate isomerase | D-glucose-6-phosphate <=> D-fructose-6-phosphate | EC 5.3.1.9; dG'0 0.7 +/- 0.2 kcal/mol (openTECR); KEGG R00771; BiGG PGI, PGI1_1; also called D-Glucose-6-phosphate ketol-isomerase; D-glucose-6-phosphate aldose-ketose-isomerase; glucose-6-phosphateisomerase; obsolete duplicate of rxn00558
rxn37760 | RXN-13720.c | D-glucose-6-phosphate <=> beta-D-Fructose 6-phosphate | EC 5.3.1.9; dG'0 0.7 +/- 0.3 kcal/mol (openTECR); MetaCyc PGLUCISOM-RXN; also called Glucose 6 Phosphate Isomerase; obsolete duplicate of rxn33838
rxn38253 | glucose-6-phosphate isomerase | beta-D-Glucose 6-phosphate <=> beta-D-Fructose 6-phosphate | EC 5.3.1.9; dG'0 0.7 +/- 0.3 kcal/mol (openTECR); KEGG R03321; MetaCyc PGLUCISOM-RXN; also called D-glucose-6-phosphate aldose-ketose-isomerase; D-glucose-6-phosphate ketol-isomerase; glucose phosphate isomerase; hexose phosphate isomerase; obsolete duplicate of rxn20522
rxn38399 | RXN-6182.e | alpha-D-Glucose 6-phosphate <=> beta-D-Fructose 6-phosphate | EC 5.3.1.9; dG'0 0.7 +/- 0.3 kcal/mol (openTECR); KEGG R02740; MetaCyc PGLUCISOM-RXN, RXN-6182; Rhea 11816, 11817, 11818, 11819; also called alpha-D-Glucose 6-phosphate ketol-isomerase; obsolete duplicate of rxn15364, rxn24133
rxn01080 | D-glucuronate aldose-ketose-isomerase | Glucuronate <=> D-Fructuronate | EC 5.3.1.12; dG'0 0.1 +/- 0.0 kcal/mol (openTECR); KEGG R01482; BiGG GUI1; Rhea 13049, 13050, 13051, 13052; also called D-Glucuronate ketol-isomerase; glucuronate isomerase (D-glucuronate)
rxn01457 | D-Galacturonate aldose-ketose-isomerase | D-Galacturonate <=> D-Tagaturonate | EC 5.3.1.12; dG'0 0.3 +/- 0.5 kcal/mol (eQuilibrator); KEGG R01983; MetaCyc GALACTUROISOM-RXN; BiGG GUI2; Rhea 27702, 27703, 27704, 27705; also called D-Galacturonate ketol-isomerase; D-galacturonate isomerase; glucuronate isomerase (D-galacturonate)
rxn15213 | D-glucuronate aldose-ketose-isomerase | beta-D-Glucuronic acid <=> D-Fructuronate | EC 5.3.1.12; dG'0 0.1 +/- 0.5 kcal/mol (openTECR); KEGG R01482
rxn15293 | D-Galacturonate aldose-ketose-isomerase | galacturonate <=> D-Tagaturonate | EC 5.3.1.12; dG'0 0.9 +/- 0.3 kcal/mol (eQuilibrator); KEGG R01983
rxn19820 | D-glucuronate isomerase | GLUCURONATE <=> FRUCTURONATE | EC 5.3.1.12; dG'0 -0.5 +/- 0.1 kcal/mol (eQuilibrator); MetaCyc GLUCUROISOM-RXN; also called D-glucuronate aldose-ketose-isomerase; D-glucuronate ketol-isomerase; glucuronate isomerase; uronate isomerase
rxn01117 | D-arabinose-5-phosphate aldose-ketose-isomerase | D-Arabinose5-phosphate <=> D-Ribulose5-phosphate | EC 5.3.1.13; dG'0 0.6 +/- 0.2 kcal/mol (openTECR); KEGG R01530; MetaCyc DARAB5PISOM-RXN; BiGG A5PISO; Rhea 23104, 23105, 23106, 23107; also called D-Arabinose-5-phosphate ketol-isomerase; D-arabinose-5-phosphate ketol-isomerase; arabinose phosphate isomerase; arabinose-5-phosphate isomerase
rxn32027 | D-arabinose-5-phosphate aldose-ketose-isomerase | D-Ribulose5-phosphate <=> D-Arabinose5-phosphate | EC 5.3.1.13; dG'0 -0.6 +/- 0.2 kcal/mol (openTECR); KEGG R01530; MetaCyc DARAB5PISOM-RXN; BiGG A5PISO; Rhea 23104, 23105, 23106, 23107; also called D-Arabinose-5-phosphate ketol-isomerase; D-arabinose-5-phosphate ketol-isomerase; arabinose phosphate isomerase; arabinose-5-phosphate isomerase; obsolete duplicate of rxn01117, rxn32028, rxn32044
rxn32028 | D-arabinose-5-phosphate aldose-ketose-isomerase | D-Ribulose5-phosphate <=> D-Arabinose5-phosphate | EC 5.3.1.13; dG'0 -0.6 +/- 0.2 kcal/mol (openTECR); KEGG R01530; MetaCyc DARAB5PISOM-RXN; BiGG A5PISO; Rhea 23104, 23105, 23106, 23107; also called D-Arabinose-5-phosphate ketol-isomerase; D-arabinose-5-phosphate ketol-isomerase; arabinose phosphate isomerase; arabinose-5-phosphate isomerase; obsolete duplicate of rxn01117, rxn32027, rxn32044
rxn32044 | D-arabinose-5-phosphate aldose-ketose-isomerase | D-Ribulose5-phosphate <=> D-Arabinose5-phosphate | EC 5.3.1.13; dG'0 -0.6 +/- 0.2 kcal/mol (openTECR); KEGG R01530; MetaCyc DARAB5PISOM-RXN; BiGG A5PISO; Rhea 23104, 23105, 23106, 23107; also called D-Arabinose-5-phosphate ketol-isomerase; D-arabinose-5-phosphate ketol-isomerase; arabinose phosphate isomerase; arabinose-5-phosphate isomerase; obsolete duplicate of rxn01117, rxn32027, rxn32028
rxn01761 | L-Rhamnose ketol-isomerase | L-Rhamnose <=> L-Rhamnulose | EC 5.3.1.14; dG'0 -0.0 +/- 0.2 kcal/mol (openTECR); KEGG R02437; MetaCyc RHAMNISOM-RXN; BiGG RMI; Rhea 23160, 23161, 23162, 23163; also called L-rhamnose aldose-ketose-isomerase; L-rhamnose isomerase; rhamnose isomerase
rxn15337 | L-Rhamnose ketol-isomerase | beta-L-Rhamnose <=> L-Rhamnulose | EC 5.3.1.14; dG'0 0.2 +/- 0.6 kcal/mol (openTECR); KEGG R02437; MetaCyc RHAMNISOM-RXN
rxn15338 | L-Rhamnose ketol-isomerase | alpha-L-Rhamnose <=> L-Rhamnulose | EC 5.3.1.14; dG'0 0.2 +/- 0.6 kcal/mol (openTECR); KEGG R02437
rxn20777 | rhamnose isomerase | L-Rhamnose <=> L-Rhamnulose | EC 5.3.1.14; dG'0 -0.0 +/- 0.2 kcal/mol (openTECR); KEGG R02437; MetaCyc RHAMNISOM-RXN; BiGG RMI; Rhea 23160, 23161, 23162, 23163; also called L-Rhamnose ketol-isomerase; L-rhamnose aldose-ketose-isomerase; L-rhamnose isomerase; L-rhamnose ketol-isomerase; obsolete duplicate of rxn01761
rxn01386 | D-Lyxose aldose-ketose-isomerase | D-Lyxulose <=> D-Lyxose | EC 5.3.1.15; dG'0 -0.7 +/- 0.2 kcal/mol (openTECR); KEGG R01898; Rhea 14201, 14202, 14203, 14204; also called D-Lyxose ketol-isomerase
rxn15277 | D-Lyxose aldose-ketose-isomerase | D-Lyxulose <=> alpha-D-Lyxose | EC 5.3.1.15; dG'0 -1.0 +/- 0.3 kcal/mol (openTECR); KEGG R01898; MetaCyc D-LYXOSE-KETOL-ISOMERASE-RXN; also called D-lyxose isomerase; D-lyxose ketol-isomerase
rxn03175 | N-(5'-Phospho-D-ribosylformimino)-5-amino-1- (5''-phospho-D-ribosyl)-4-imidazolecarboxamide ketol-isomerase | phosphoribosylformiminoaicar-phosphate <=> phosphoribulosylformimino-AICAR-phosphate | EC 5.3.1.16; dG'0 -1.6 +/- 0.3 kcal/mol (eQuilibrator); KEGG R04640; MetaCyc PRIBFAICARPISOM-RXN; BiGG PRMICI, PRMICIi; Rhea 15469, 15470, 15471, 15472; also called (5''-phospho-D-ribosyl)-4-imidazolecarboxamide ketol-isomerase; 1-(5-phospho-beta-D-ribosyl)-5-[(5-phospho-beta-D-ribosylamino)methylideneamino]imidazole-4-carboxamide aldose-ketose-isomerase; 1-(5-phosphoribosyl)-5-[(5-phosphoribosylamino)methylideneamino)imidazole-4-carboxamide isomerase; 1-(5-phosphoribosyl)-5-[(5-phosphoribosylamino)methylideneamino)imidazole-4-carboxamide isomerase (irreversible)
rxn20608 | 1-(5-phosphoribosyl)-5-[(5-phosphoribosylamino)methylideneamino]imidazole-4-carboxamide ketol-isomerase | phosphoribosylformiminoaicar-phosphate <=> phosphoribulosylformimino-AICAR-phosphate | EC 5.3.1.16; dG'0 -1.6 +/- 0.3 kcal/mol (eQuilibrator); KEGG R04640; MetaCyc PRIBFAICARPISOM-RXN; BiGG PRMICI, PRMICIi; Rhea 15469, 15470, 15471, 15472; also called (5''-phospho-D-ribosyl)-4-imidazolecarboxamide ketol-isomerase; 1-(5-phospho-beta-D-ribosyl)-5-[(5-phospho-beta-D-ribosylamino)methylideneamino]imidazole-4-carboxamide aldose-ketose-isomerase; 1-(5-phosphoribosyl)-5-[(5-phosphoribosylamino)methylideneamino)imidazole-4-carboxamide isomerase; 1-(5-phosphoribosyl)-5-[(5-phosphoribosylamino)methylideneamino)imidazole-4-carboxamide isomerase (irreversible); obsolete duplicate of rxn03175
rxn03043 | 5-Dehydro-4-deoxy-D-glucuronate ketol-isomerase | 2,5-Diketo-3-deoxy-D-gluconate => 5-Dehydro-4-deoxy-D-glucuronate | EC 5.3.1.17; dG'0 -7.4 +/- 0.7 kcal/mol (eQuilibrator); KEGG R04383; BiGG DKI, KDUI; also called 5-keto-4-deoxyuronate isomerase
rxn11039 | 4-deoxy-L-threo-5-hexulose uronate isomerase | 5-keto-4-deoxyuronate <=> 2,5-diketo-3-deoxygluconate | EC 5.3.1.17; MetaCyc 5.3.1.17-RXN; also called 4-deoxy-L-threo-5-hexosulose-uronate aldose-ketose-isomerase; 5-dehydro-4-deoxy-D-glucuronate isomerase; not balanced as written (CPDFORMERROR)
rxn42006 | unnamed reaction | 5-keto-4-deoxyuronate <=> 2,5-Diketo-3-deoxy-D-gluconate | EC 5.3.1.17; dG'0 -0.5 +/- 0.1 kcal/mol (eQuilibrator); MetaCyc 5.3.1.17-RXN; Rhea 23896, 23897, 23898, 23899
rxn00798 | D-ribose aldose-ketose-isomerase | D-Ribose <=> D-Ribulose | EC 5.3.1.20; dG'0 0.5 +/- 0.1 kcal/mol (openTECR); KEGG R01081; also called D-Ribose ketol-isomerase
rxn20785 | D-ribose ketol-isomerase | RIBOSE <=> D-Ribulose | EC 5.3.1.20; dG'0 2.5 +/- 0.5 kcal/mol (eQuilibrator); MetaCyc RIBOSE-ISOMERASE-RXN; Rhea 20796, 20797, 20798, 20799; also called D-ribose aldose-ketose-isomerase; D-ribose isomerase; ribose isomerase
rxn37019 | D-ribose ketol-isomerase | beta-D-Ribofuranose <=> D-Ribulose | EC 5.3.1.20; dG'0 0.5 +/- 0.1 kcal/mol (openTECR); MetaCyc RIBOSE-ISOMERASE-RXN; also called D-ribose aldose-ketose-isomerase; D-ribose isomerase; ribose isomerase
rxn46472 | unnamed reaction | Ribose <=> D-Ribulose | EC 5.3.1.20; dG'0 1.0 +/- 0.3 kcal/mol (openTECR); MetaCyc RIBOSE-ISOMERASE-RXN
rxn02907 | 11-Deoxycorticosterone ketol-isomerase | DOC <=> 20-Hydroxy-3-oxopregn-4-en-21-al | EC 5.3.1.21; dG'0 0.5 +/- 0.1 kcal/mol (eQuilibrator); KEGG R04165; MetaCyc CORTICOSTEROID-SIDE-CHAIN-ISOMERASE-RXN; Rhea 17861, 17862, 17863, 17864; also called 11-deoxycorticosterone aldose-ketose-isomerase; corticosteroid side-chain-isomerase
rxn01015 | hydroxypyruvate aldose-ketose-isomerase | Hydroxypyruvate <=> Tartronate semialdehyde | EC 5.3.1.22; dG'0 0.0 +/- 0.0 kcal/mol (eQuilibrator); KEGG R01394; MetaCyc RXN0-305; BiGG HPYRI; Rhea 11952, 11953, 11954, 11955; also called Hydroxypyruvate ketol-isomerase; hydroxypyruvate isomerase
rxn03057 | 5-Methylthio-5-deoxy-D-ribose-1-phosphate ketol-isomerase | methylthioribose-1-phosphate <=> methylthioribulose-1-phosphate | EC 5.3.1.23; dG'0 -0.8 +/- 0.6 kcal/mol (eQuilibrator); KEGG R04420; MetaCyc 5.3.1.23-RXN; Rhea 19989, 19990, 19991, 19992; also called 1-PMTR isomerase; 1-phospho-5'-S-methylthioribose isomerase; 5-methylthioribose-1-phosphateisomerase; MTRI
rxn30037 | 5-methylthioribose-1-phosphate isomerase | 5-Methylthio-5-deoxy-D-ribose 1-phosphate <=> H+ + methylthioribulose-1-phosphate | EC 5.3.1.23; BiGG MTRI
rxn02508 | N-(5-Phospho-beta-D-ribosyl)anthranilate ketol-isomerase | N-5-phosphoribosyl-anthranilate <=> 1-(2-carboxyphenylamino)-1-deoxyribulose 5-phosphate | EC 5.3.1.24; dG'0 -1.6 +/- 0.3 kcal/mol (eQuilibrator); KEGG R03509; MetaCyc PRAISOM-RXN; BiGG PRAI, PRAIi, TRP1; Rhea 21540, 21541, 21542, 21543; also called IGPS:PRAI (indole-3-glycerol-phosphate synthetase/N-5'-phosphoribosylanthranilate isomerase complex); N-(5'-phosphoribosyl)anthranilate isomerase; N-(5-phospho-beta-D-ribosyl)anthranilate aldose-ketose-isomerase; PRA isomerase
rxn28082 | PRA isomerase | N-5-phosphoribosyl-anthranilate <=> 1-(2-carboxyphenylamino)-1-deoxyribulose 5-phosphate | EC 5.3.1.24; dG'0 -1.6 +/- 0.3 kcal/mol (eQuilibrator); KEGG R03509; MetaCyc PRAISOM-RXN; BiGG PRAI, PRAIi, TRP1; Rhea 21540, 21541, 21542, 21543; also called IGPS:PRAI (indole-3-glycerol-phosphate synthetase/N-5'-phosphoribosylanthranilate isomerase complex); N-(5'-phosphoribosyl)anthranilate isomerase; N-(5-Phospho-beta-D-ribosyl)anthranilate ketol-isomerase; N-(5-phospho-beta-D-ribosyl)anthranilate aldose-ketose-isomerase; obsolete duplicate of rxn02508
rxn33992 | Phosphoribosylanthranilate Isomerase | N-5-phosphoribosyl-anthranilate <=> -(o-carboxyphenylamino)-1'-deoxyribulose-5'-phosphate | EC 5.3.1.24; not balanced as written (CPDFORMERROR)
rxn02263 | L-fucose aldose-ketose-isomerase | L-Fucose <=> L-Fuculose | EC 5.3.1.25, 5.3.1.3; dG'0 1.3 +/- 0.0 kcal/mol (openTECR); KEGG R03163; MetaCyc FUCISOM-RXN; BiGG FCI; Rhea 17233, 17234, 17235, 17236; also called L-Fucose ketol-isomerase; L-fucose isomerase
rxn19738 | L-fucose isomerase | L-Fucose <=> L-Fuculose | EC 5.3.1.25, 5.3.1.3; dG'0 1.3 +/- 0.0 kcal/mol (openTECR); KEGG R03163; MetaCyc FUCISOM-RXN; BiGG FCI; Rhea 17233, 17234, 17235, 17236; also called L-Fucose ketol-isomerase; L-fucose aldose-ketose-isomerase; obsolete duplicate of rxn02263
rxn48181 | unnamed reaction | alpha-L-fucopyranose <=> L-Fuculose | EC 5.3.1.25; dG'0 0.2 +/- 0.6 kcal/mol (openTECR); MetaCyc FUCISOM-RXN
rxn02318 | D-Galactose 6-phosphate ketol-isomerase | 6-Phospho-D-galactose <=> D-Tagatose 6-phosphate | EC 5.3.1.26; dG'0 0.7 +/- 0.3 kcal/mol (openTECR); KEGG R03240; MetaCyc LACTOSE-6-PHOSPHATE-ISOMERASE-RXN; BiGG GAL6PI; also called D-galactose-6-phosphate aldose-ketose-isomerase; galactose 6-phosphate isomerase; galactose-6-phosphate isomerase
rxn03644 | D-arabino-hex-3-ulose-6-phosphate isomerase | D-arabino-6-Phospho-hex-3-ulose <=> D-fructose-6-phosphate | EC 5.3.1.27; dG'0 -3.2 +/- 0.0 kcal/mol (openTECR); KEGG R05339
rxn16622 | D-arabino-hex-3-ulose-6-phosphate isomerase | D-arabino-6-Phospho-hex-3-ulose <=> beta-D-Fructose 6-phosphate | EC 5.3.1.27; dG'0 -3.2 +/- 0.0 kcal/mol (openTECR); KEGG R09780; MetaCyc R12-RXN; Rhea 25900, 25901, 25902, 25903; also called 3-hexulose-6-phosphate isomerase; 6-phospho-3-hexuloisomerase; 6-phospho-3-hexulose isomerase; PHI
rxn03917 | D-glycero-beta-D-manno-heptose-7-phosphate aldose-ketose-isomerase | Sedoheptulose7-phosphate <=> D-Glycero-D-manno-heptose7-phosphate | EC 5.3.1.28; dG'0 0.6 +/- 0.6 kcal/mol (eQuilibrator); KEGG R05645, R09768; BiGG S7PI, S7PIr; also called D-glycero-D-manno-heptose 7-phosphate aldose-ketose-isomerase; sedoheptulose 7-phosphate isomerase; sedoheptulose 7-phosphate isomerase (reversible); sedoheptulose7-phosphateisomerase
rxn13937 | D-glycero-D-manno-heptose 7-phosphate aldose-ketose-isomerase | Sedoheptulose7-phosphate <=> D-Glycero-D-manno-heptose7-phosphate | EC 5.3.1.28; dG'0 0.6 +/- 0.6 kcal/mol (eQuilibrator); KEGG R05645, R09768; BiGG S7PI, S7PIr; also called D-glycero-beta-D-manno-heptose-7-phosphate aldose-ketose-isomerase; sedoheptulose 7-phosphate isomerase; sedoheptulose 7-phosphate isomerase (reversible); sedoheptulose7-phosphateisomerase; obsolete duplicate of rxn03917, rxn13947
rxn13947 | sedoheptulose 7-phosphate isomerase | Sedoheptulose7-phosphate <=> D-Glycero-D-manno-heptose7-phosphate | EC 5.3.1.28; dG'0 0.6 +/- 0.6 kcal/mol (eQuilibrator); KEGG R05645, R09768; BiGG S7PI, S7PIr; also called D-glycero-D-manno-heptose 7-phosphate aldose-ketose-isomerase; D-glycero-beta-D-manno-heptose-7-phosphate aldose-ketose-isomerase; sedoheptulose 7-phosphate isomerase (reversible); sedoheptulose7-phosphateisomerase; obsolete duplicate of rxn03917, rxn13937
rxn16611 | D-glycero-alpha-D-manno-heptose 7-phosphate aldose-ketose-isomerase | Sedoheptulose7-phosphate <=> D-glycero-alpha-D-manno-Heptose 7-phosphate | EC 5.3.1.28; dG'0 0.6 +/- 0.6 kcal/mol (eQuilibrator); KEGG R09769
rxn26079 | D-sedoheptulose 7-phosphate isomerase | Sedoheptulose7-phosphate <=> D-ALPHABETA-D-HEPTOSE-7-PHOSPHATE | EC 5.3.1.28; dG'0 0.6 +/- 0.6 kcal/mol (eQuilibrator); MetaCyc RXN0-4301; also called D-glycero-D-manno-heptose 7-phosphate aldose-ketose-isomerase; gmhA (gene name); lpcA (gene name); phosphoheptose isomerase
rxn10594 | ribose 1,5-bisphosphate isomerase | Ribose 1,5-bisphosphate <=> D-Ribulose 1,5-bisphosphate | EC 5.3.1.29; dG'0 -2.2 +/- 0.3 kcal/mol (eQuilibrator); KEGG R10555; MetaCyc RXN-8801; BiGG RBPI; Rhea 32243, 32244, 32245, 32246; also called alpha-D-ribose 1,5-bisphosphate aldose-ketose-isomerase
rxn39904 | 5-deoxy-D-glucuronate aldose-ketose-isomerase | 5-Deoxy glucuronic acid <=> 5-Dehydro-2-deoxy-D-gluconate | EC 5.3.1.30; dG'0 -0.5 +/- 0.1 kcal/mol (eQuilibrator); KEGG R08503; MetaCyc RXN-14150; Rhea 25840, 25841, 25842, 25843
rxn48462 | unnamed reaction | sulfoquinovose <=> 6-deoxy-6-sulfo-D-fructose | EC 5.3.1.31; dG'0 0.2 +/- 1.5 kcal/mol (dGPredictor); MetaCyc RXN-15296
rxn48389 | unnamed reaction | 4-hydroxy-2,3-pentanedione-5-phosphate <=> 3-hydroxy-2,4-pentadione-5-phosphate | EC 5.3.1.32; dG'0 0.0 +/- 0.0 kcal/mol (eQuilibrator); MetaCyc RXN-15216; Rhea 44360, 44361, 44362, 44363
rxn45386 | unnamed reaction | Erythrulose 1-phosphate <=> D-Erythrulose 4-phosphate | EC 5.3.1.33; dG'0 0.0 +/- 1.2 kcal/mol (Group contribution); MetaCyc RXN-17772; Rhea 49588, 49589, 49590, 49591
rxn45643 | unnamed reaction | D-Erythrulose 4-phosphate <=> D-Erythrose4-phosphate | EC 5.3.1.34; dG'0 1.2 +/- 0.5 kcal/mol (eQuilibrator); MetaCyc RXN-17762; Rhea 48784, 48785, 48786, 48787
rxn42196 | unnamed reaction | (3R)-3,4-dihydroxy-2-oxobutanoate <=> 3-dehydro-L-threonate | EC 5.3.1.35; dG'0 -0.4 +/- 0.3 kcal/mol (eQuilibrator); MetaCyc RXN-18593